Kinetic measurements of one enzymatic reaction
Clostridium purinolyticum: enzyme. Source: Cofactor determination and spectroscopic characterization of the selenium-dependent purine hydroxylase from Clostridium purinolyticum (PMID 14503889).
  - forward direction; pH 11, 25 °C; Km(NADPH) 5.05e-05 M, concentration(NADPH) 0.001 M, kcat 78 s^-1, kcat/Km(NADPH) 1.5e+06 M^-1 s^-1
Homo sapiens: F-actin monooxygenase (EC 1.14.13.225), MICAL1 (Q8TDZ2). Source: Kinetic and spectroscopic characterization of the putative monooxygenase domain of human MICAL-1 (PMID 21864500).
  - forward direction; cofactor FAD
  - forward direction; inhibited by Epigallocatechin 3-gallate; cofactor FAD
  - forward direction; inhibited by Glycerol; cofactor FAD
  - forward direction; inhibited by Putrescine; cofactor FAD
  - forward direction; inhibited by L-Lysine; cofactor FAD
  - forward direction; inhibited by L-Tyrosine; cofactor FAD
  - forward direction; inhibited by DL-Dopa; cofactor FAD
  - forward direction; inhibited by Nalpha-Tosyl-L-lysine chloromethyl ketone; cofactor FAD
  - forward direction; inhibited by Benzoate; cofactor FAD
  - forward direction; inhibited by 4-Hydroxybenzoate; cofactor FAD
  - forward direction; inhibited by 4-Aminobenzoate; cofactor FAD
  - forward direction; inhibited by 3-Hydroxybenzoate; cofactor FAD
  - forward direction; inhibited by m-Methylbenzoate; cofactor FAD
  - forward direction; inhibited by 2,5-Dihydroxybenzoate; cofactor FAD
  - forward direction; inhibited by 2,4,6-Trihydroxybenzoate; cofactor FAD
  - forward direction; inhibited by 2-Benzylbenzoate; cofactor FAD
  - forward direction; inhibited by 4-Benzylbenzoate; cofactor FAD
  - forward direction; inhibited by Terephthalate; cofactor FAD
  - forward direction; inhibited by Furosemide; cofactor FAD
  - forward direction; inhibited by 3-Chlorobenzoate; cofactor FAD
  - forward direction; inhibited by 2,3-Dihydroxybenzoate; cofactor FAD
  values for mutant residues 1-496 C-terminal His6-tag, pH 7.0, 25.0 °C: Km(NADPH) 2.8e-05 M, Km(NADPH) 0.000499 M, Km(NADPH) 2.6e-05 M, Km(NADPH) 9.3e-05 M, Km(NADPH) 2.43e-05 M, Km(NADPH) 0.000774 M, Km(NADPH) 2.5e-05 M, Km(NADPH) 4.72e-05 M, Km(NADPH) 1.9e-05 M, kcat(NADPH) 4 s^-1, kcat(NADPH) 2.6 s^-1, kcat(NADPH) 4.4 s^-1, kcat(NADPH) 3.9 s^-1, kcat(NADPH) 2.9 s^-1, kcat(NADPH) 3.6 s^-1, kcat(NADPH) 3.7 s^-1, kcat(NADPH) 2.8 s^-1, kcat(NADPH) 3.1 s^-1, kcat/Km(NADPH) 1.43e+05 M^-1 s^-1, kcat/Km(NADPH) 5200 M^-1 s^-1, kcat/Km(NADPH) 1.57e+05 M^-1 s^-1, kcat/Km(NADPH) 1.5e+05 M^-1 s^-1, kcat/Km(NADPH) 3.12e+04 M^-1 s^-1, kcat/Km(NADPH) 1.63e+05 M^-1 s^-1
  values for mutant residues 1-510 N-terminal His6-tag, pH 7.0, 25.0 °C: Km(NADPH) 4e-05 M, kcat(NADPH) 4.4 s^-1, kcat/Km(NADPH) 1.1e+05 M^-1 s^-1
  values for mutant residues 1-490, pH 7.0, 25.0 °C: Km(NADPH) 4.1e-05 M, kcat(NADPH) 4.8 s^-1, kcat/Km(NADPH) 1.17e+05 M^-1 s^-1
  values for mutant residues 1-496 C-terminal His6-tag, pH 8.0, 25.0 °C: Km(NADPH) 0.000102 M, Km(NADPH) 0.000555 M, kcat(NADPH) 3.4 s^-1, kcat(NADPH) 2.6 s^-1, kcat/Km(NADPH) 3.4e+04 M^-1 s^-1, kcat/Km(NADPH) 5000 M^-1 s^-1
Homo sapiens: F-actin monooxygenase (EC 1.14.13.225), MICAL1 (Q8TDZ2). Source: Properties and catalytic activities of MICAL1, the flavoenzyme involved in cytoskeleton dynamics, and modulation by its CH, LIM and C-terminal domains (PMID 26845023).
  - forward direction; cofactor FAD; rate law Michaelis-Menten; recombinant; pH 7, 25 °C; Km(NADPH) 0.000375 ± 3.3e-05 M, kcat/Km(NADPH) 750 ± 70 M^-1 s^-1, kcat 0.28 ± 0.01 s^-1, concentration(unknown compound) 6.9e-07 M, concentration(NADPH) 0.0001 to 0.0008 M
  - forward direction; cofactor FAD
  - forward direction; cofactor FAD; rate law Michaelis-Menten; recombinant; pH 7.7, 25 °C; kcat/Km(NADPH) 170 ± 150 M^-1 s^-1, Km(NADPH) 0.004652 ± 0.003202 M, kcat 0.8 ± 0.5 s^-1, concentration(NADPH) 0.0001 to 0.0007 M, concentration(unknown compound) 1.25e-06 M
Homo sapiens: NAD(P)H oxidase (EC 1.6.3.1), DUOX2 (Q9NRD8), DUOX1 (Q9NRD9). Source: Arachidonic acid increases the activity of the assembled NADPH oxidase in cytoplasmic membranes and endosomes (PMID 7680903).
  - forward direction; tissue neutrophil; activated by Linoleate; Km(NADPH) 2.2e-05 M, concentration(Linoleate) 0.0001 M, concentration(NADPH) 0 to 2.5e-05 M, Vmax 2.867e-11 mol/s
Homo sapiens: NAD(P)H oxidase (EC 1.6.3.1), DUOX1 (Q9NRD9), DUOX2 (Q9NRD8). Source: Arachidonic acid increases the activity of the assembled NADPH oxidase in cytoplasmic membranes and endosomes (PMID 7680903).
  - forward direction; tissue neutrophil; activated by Arachidonate; concentration(NADPH) 0 to 2.5e-05 M, concentration(Arachidonate) 1e-05 M, Km(NADPH) 7.5e-06 M, Vmax 3.417e-11 mol/s
  - forward direction; tissue neutrophil; activated by Arachidonate; Km(NADPH) 7.2e-06 M, Vmax 3.667e-11 mol/s, concentration(NADPH) 0 to 2.5e-05 M, concentration(Arachidonate) 1e-05 M
  - forward direction; tissue neutrophil; activated by Linoleate; Km(NADPH) 2.7e-05 M, concentration(NADPH) 0 to 2.5e-05 M, concentration(Linoleate) 0.0001 M, Vmax 2.783e-11 mol/s
Mus musculus: F-actin monooxygenase (EC 1.14.13.225), Mical1 (Q8VDP3). Source: Structure and activity of the axon guidance protein MICAL (PMID 16275926).
  - forward direction; cofactor FAD
  - forward direction; inhibited by Epigallocatechin 3-gallate; cofactor FAD
  values for mutant residues 1-484 (FAD-binding domain), K141A, K142A, pH 7.0, 25.0 °C: Km(NADPH) 0.000222 M, kcat(NADPH) 77 s^-1
Pseudomonas fluorescens: NAD(P)H oxidase (EC 1.6.3.1), hapE (Q93TJ5). Source: 4-Hydroxyacetophenone monooxygenase from Pseudomonas fluorescens ACB. A novel flavoprotein catalyzing Baeyer-Villiger oxidation of aromatic compounds (PMID 11322873).
  - forward direction; cofactor FAD
  - forward direction; cofactor FAD; pH 8, 30 °C; concentration(unknown compound) 5e-08 to 1e-07 M, kcat 0.11 s^-1, Km(NADPH) 5e-06 M, concentration(NADPH) 3e-05 to 0.0003 M
Pyrococcus horikoshii: NAD(P)H oxidase (EC 1.6.3.1).
  - forward direction; recombinant; pH 7.5, 75 °C; Km(NADPH) 1.3e-05 M, concentration(FAD) 0.0001 M, kcat 2 s^-1

Reaction: H+ + NADPH + O2 <-> NADP+ + H2O2 (SABIO-RK)